MNXR168786: reaction in the MetaNetX namespace

Reaction: NADH (MNXM10) + pentanoyl-CoA (MNXM1104372) + H(+) (MNXM1) = CoA (MNXM727276) + pentanal (MNXM730613) + NAD(+) (MNXM8)
Mass and charge balanced.

The same reaction in each source database:
- Rhea 46008: pentanal + NAD(+) + CoA = pentanoyl-CoA + NADH + H(+)
